# ANKRD30BL
Organism: Homo sapiens
Identifier: A7E2S9
Protein name: Putative ankyrin repeat domain-containing protein 30B-like

Regulation collected from pathway and interaction resources:
- E2F4 (Transcription factor E2F4) regulates transcription of ANKRD30BL [ENCODE-proximal, HTRIdb; PMID 17531812]
- FOXP3 (Forkhead box protein P3) regulates transcription of ANKRD30BL [HTRIdb; PMID 20554955]